Phenylacetyl-CoA pathway in Escherichia coli ATCC 8739
Subsystem of iEC1349_Crooks, a genome-scale metabolic model of Escherichia coli ATCC 8739. It holds 1 reaction and 3 genes.
The model file names no subsystems; reactions are grouped by the subsystem or pathway that their identifiers have in BiGG, VMH, KEGG or MetaCyc, so a group may be only a fragment of its pathway.

- 1,2-Dihydroxy-1,2-dihydrophenylacetyl-CoA + CoA + 2 H2O → (3S)-3-Hydroxyadipyl-CoA + Acetyl-CoA + Hydrogen + H+ in the cytosol. 1,2-Dihydroxy-1,2-dihydrophenylacetyl-CoA Hydratase/Isomerase/Ketothiolase complex, encoded by ECOLC_RS12145 and ECOLC_RS12110 and ECOLC_RS12095.